iECBD_1354: Unassigned
Organism: Escherichia coli 'BL21-Gold(DE3)pLysS AG'
27 reactions and 34 genes.

reaction | equation | compartment | EC | gene rule | PMID
Aconitate isomerase (spontaneous) | Trans-Aconitate <-> Cis-Aconitate | cytosol | 5.3.3.7 | none (spontaneous) | -
Trans-aconitate methyltransferase | Trans-Aconitate + S-Adenosyl-L-methionine -> E-3-carboxy-2-pentenedioate 6-methyl ester + S-Adenosyl-L-homocysteine | cytosol | 2.1.1.144 | ECBD_2123 | -
Apolipoprotein N-acyltransferase (phosphatidylethanolamine, periplasm) | Applipoprotein + Phosphatidylethanolamine (dihexadecanoyl, n-C16:0) -> 2-Acyl-sn-glycero-3-phosphoethanolamine (n-C16:0) + Lipoprotein | periplasm | - | ECBD_2994 and ECBD_1968 | -
Apolipoprotein N-acyltransferase (phosphatidylglycerol, periplasm) | Applipoprotein + Phosphatidylglycerol (dihexadecanoyl, n-C16:0) -> 2-Acyl-sn-glycero-3-phosphoglycerol (n-C16:0) + Lipoprotein | periplasm | - | ECBD_2994 and ECBD_1968 | -
Carbamate kinase | ATP + CO2 + Ammonium <-> ADP + Carbamoyl phosphate + 2 H+ | cytosol | 2.7.2.2 | ECBD_3137 or ECBD_3334 or ECBD_0863 | -
Choline dehydrogenase | Choline + NAD+ -> Betaine aldehyde + H+ + NADH | cytosol | 1.1.1.1 | ECBD_3347 | -
Betaine-aldehyde dehydrogenase | Betaine aldehyde + H2O + NAD+ -> Glycine betaine + 2 H+ + NADH | cytosol | 1.2.1.8 | ECBD_3346 | -
Betaine-aldehyde dehydrogenase | Betaine aldehyde + H2O + NADP+ -> Glycine betaine + 2 H+ + NADPH | cytosol | 1.2.1.8 | ECBD_3346 | -
Catalase | 2 Hydrogen peroxide -> 2 H2O + O2 | cytosol | 1.11.1.21, 1.11.1.6 | ECBD_1913 or ECBD_4081 | - Closed in the default model.
Cyanide sulfurtransferase | Hydrogen cyanide + Thiosulfate -> H+ + Sulfite + Thiocyanate | cytosol | 2.8.1.1 | ECBD_0317 | -
DsbA protein reoxidation reaction (aerobic) | Periplasmic protein disulfide isomerase I (reduced) [periplasm] + Ubiquinone-8 [cytosol] -> Periplasmic protein disulfide isomerase I (oxidized) [periplasm] + Ubiquinol-8 [cytosol] | several | - | dsbA and ECBD_2437 | -
DsbA protein reoxidation reaction (anaerobic) | Periplasmic protein disulfide isomerase I (reduced) [periplasm] + Menaquinone 8 [cytosol] -> Periplasmic protein disulfide isomerase I (oxidized) [periplasm] + Menaquinol 8 [cytosol] | several | - | dsbA and ECBD_2437 | -
Flavodoxin reductase (NADPH) | 2 Flavodoxin semi oxidized + NADPH -> 2 Flavodoxin reduced + H+ + NADP+ | cytosol | - | (ECBD_2977 and ECBD_4100) or (ECBD_0842 and ECBD_4100) | -
DsbC:glutathione thiotransferase | Protein disulfide isomerase II (oxidized) + 2 Reduced glutathione -> Protein disulfide isomerase II (reduced) + Oxidized glutathione | periplasm | - | ECBD_0844 | -
DsbD reductase | Fused thiol:disulfide interchange protein (oxidized) + Reduced thioredoxin -> Fused thiol:disulfide interchange protein (reduced) + Oxidized thioredoxin | cytosol | - | (ECBD_3895 and ECBD_1098) or (ECBD_3895 and ECBD_4259) | -
DsbG:glutathione thiotransferase | Periplasmic disulfide isomerase/thiol-disulphide oxidase (oxidized) + 2 Reduced glutathione -> Periplasmic disulfide isomerase/thiol-disulphide oxidase (reduced) + Oxidized glutathione | periplasm | - | ECBD_3048 | -
Glutaredoxin reductase | Glutaredoxin (oxidized) + 2 Reduced glutathione -> Glutaredoxin (reduced) + Oxidized glutathione | cytosol | 1.8.4.2 | ECBD_2536 or ECBD_0115 or ECBD_1989 or ECBD_2745 | -
Glutathione peridoxase | 2 Reduced glutathione + Hydrogen peroxide -> Oxidized glutathione + 2 H2O | cytosol | 1.11.1.9 | ECBD_1935 | -
HCO3 equilibration reaction | CO2 + H2O <-> H+ + Bicarbonate | cytosol | 4.2.1.1 | ECBD_3493 or ECBD_3318 | -
Oxamate transcarbamoylase | Oxalureate + Phosphate -> Carbamoyl phosphate + Oxamate | cytosol | 2.1.3.5 | - | -
Phosphonate hydrogenase (periplasm) | H2O + Phosphonate -> Hydrogen + Phosphate | periplasm | - | ECBD_3281 | -
Selenophosphate synthase | ATP + H2O + Selenide -> AMP + Phosphate + Selenophosphate | cytosol | 2.7.9.3 | ECBD_1880 | -
Hydrogen peroxide reductase (thioredoxin) | Hydrogen peroxide + Reduced thioredoxin -> 2 H2O + Oxidized thioredoxin | cytosol | 1.11.1.15, 1.11.1.16 | (ECBD_1209 and ECBD_4259) or (ECBD_1209 and ECBD_1098) or ECBD_1935 | -
Superoxide dismutase | 2 H+ + 2 Superoxide anion -> Hydrogen peroxide + O2 | cytosol | 1.15.1.1 | ECBD_4115 or ECBD_1987 | - Closed in the default model.
Superoxide dismutase | 2 H+ + 2 Superoxide anion -> Hydrogen peroxide + O2 | periplasm | 1.15.1.1 | ECBD_1997 | - Closed in the default model.
Uricase | 2 H2O + O2 + Urate -> Allantoin + CO2 + Hydrogen peroxide | cytosol | 1.7.3.3 | - | -
Flavodoxin reductase (NADPH) | Flavodoxin (oxidized) - obsolete + H+ + NADPH -> Flavodoxin (reduced) - obsolete + NADP+ | cytosol | 1.19.1.1 | (ECBD_2977 and ECBD_4100) or (ECBD_0842 and ECBD_4100) | -